Reaction: benzoate,[reduced NADPH---hemoprotein reductase]:oxygen oxidoreductase (4-hydroxylating)
KEGG reaction R01295

Equation:
Benzoate + [Reduced NADPH---hemoprotein reductase] + Oxygen <=> 4-Hydroxybenzoate + [Oxidized NADPH---hemoprotein reductase] + H2O

Compounds:
  H2O (C00001, H2O)
  Oxygen (C00007, O2)
  4-Hydroxybenzoate (C00156, C7H6O3)
  Benzoate (C00180, C7H6O2)
  [Reduced NADPH---hemoprotein reductase] (C03024)
  [Oxidized NADPH---hemoprotein reductase] (C03161)

Substrate-product pairs:
  4-Hydroxybenzoate / Benzoate (RC00490)

Pathways:
  Benzoate degradation (map00362)
  Aminobenzoate degradation (map00627)
  Metabolic pathways (map01100)
  Microbial metabolism in diverse environments (map01120)
  Degradation of aromatic compounds (map01220)

Enzymes:
  benzoate 4-monooxygenase (EC 1.14.14.92)

Orthologs:
  benzoate 4-monooxygenase (CYP53A1, K07824)

Cross-references:
  RHEA: 18036
